Ywhah (MGI:MGI:109194)
Organism: Mus musculus
Type: Gene Ontology causal activity model

Annotated activities:
- Ywhah acts causally upstream of or within intracellular protein transport [PMID 12446771]
- Ywhah acts causally upstream of or within negative regulation of dendrite morphogenesis [PMID 9738002]
- Ywhah has protein binding; input Tlx2 [PMID 9738002]
- Ywhah has protein domain specific binding [PMID 12446771]
Other statements:
- Ywhah (located in cytoplasm) [PMID 9738002]